Relations of Homo sapiens BCL6 in NCI Pathway Interaction Database, through Pathway Commons
Pathway Commons derived these pairs by rule from the database's reactions. Any PMIDs belong to those reactions, and may not test the pair.

BCL6 catalyses a step that follows the step catalysed by PIP5K1A [PMID 1319997, 2558572, 3144974, 8474027, 15143197, 16452634 and 1 more].